Organism: Bos taurus
Type: enzyme
EC: 5.2.1.8
General function: Posttranslational modification, protein turnover, chaperones
Specific function: PPIases accelerate the folding of proteins during protein synthesis.

Associated metabolites
Calcium

Protein: FK506-binding protein 9 (gene FKBP9, UniProt Q2KJC8, BMDBP01317)